Organism: Saccharomyces cerevisiae S288C
Source: CYC2008 curated catalogue

Subunits:
COB
COR1
CYT1
QCR10
QCR2
QCR6
QCR7
QCR8
QCR9
RIP1

Method: Co-crystal Structure
References: PMID 10873857

Complex: Cytochrome bc1 complex (Ubiquinol-cytochrome c reductase complex, complex III)